Pathway: D-ribose degradation
Organism: Escherichia coli (strain UTI89 / UPEC)

Class: Carbohydrate metabolism

Sub-pathway: D-ribose 5-phosphate from beta-D-ribopyranose
Step 1 of 2: D-ribose pyranase, gene rbsD (UTI89_C4303), UniProt Q1R4I4, EC 5.4.99.62
  beta-D-ribopyranose = beta-D-ribofuranose [RHEA:25432]
  Location: Cytoplasm
  Evidence for the pathway: by sequence model
